# 10-Carboxychrysanthemal + NADP+ + H2O <=> 10-Carboxychrysanthemic acid + NADPH + H+
KEGG reaction R13662

## Equation
10-Carboxychrysanthemal + NADP+ + H2O <=> 10-Carboxychrysanthemic acid + NADPH + H+
